MNXR101900: Nicotinamide adenine dinucleotide exchange

Reaction: NAD(+) [side 1] = NAD(+) [side 2]
Mass and charge balanced. Transport between compartments.
Compounds:
- NAD(+) (MNXM8; chebi:57540), C21H26N7O14P2, charge -1, SMILES NC(=O)C1=CC=C[N+]([C@@H]2O[C@H](COP(=O)([O-])OP(=O)([O-])OC[C@H]3O[C@@H](N4C=NC5=C4N=CN=C5N)[C@H](O)[C@@H]3O)[C@@H](O)[C@H]2O)=C1

The same reaction in each source database:
- BiGG EX_nad_e (Nicotinamide adenine dinucleotide exchange): Nicotinamide adenine dinucleotide [model boundary] = Nicotinamide adenine dinucleotide [extracellular]
- BiGG NADth (Nad transport, chloroplast): Nicotinamide adenine dinucleotide [chloroplast] = Nicotinamide adenine dinucleotide [cytosol]
- BiGG NADtm (Nad transport, mitochondrial): Nicotinamide adenine dinucleotide [mitochondrion] = Nicotinamide adenine dinucleotide [cytosol]
- BiGG NADtn (NAD transport nuclear through pores): Nicotinamide adenine dinucleotide [cytosol] = Nicotinamide adenine dinucleotide [nucleus]
- BiGG NADtru (NAD transporter, endoplasmic reticulum): Nicotinamide adenine dinucleotide [cytosol] = Nicotinamide adenine dinucleotide [endoplasmic reticulum]
- BiGG NADts (Nad transport, eyespot): Nicotinamide adenine dinucleotide [s] = Nicotinamide adenine dinucleotide [chloroplast]
- BiGG NADtx (Nad transport, glycosomal): Nicotinamide adenine dinucleotide [cytosol] = Nicotinamide adenine dinucleotide [peroxisome]
- BiGG SK_nad_c (Sink nad): Nicotinamide adenine dinucleotide [model boundary] = Nicotinamide adenine dinucleotide [cytosol]
- MetaCyc RXN-5802: NAD+ [outside] => NAD+ [inside]
- Rhea 65408: NAD(+)(in) = NAD(+)(out)
- SABIO-RK 13975: NAD+ [inside] <=> NAD+ [outside]
- ModelSEED rxn13361 (NAD(+) transport (Peroxisomal membrane); NAD transport through pores; NAD(+) transport; NAD+ transport; Putative NAD+ transporter; RXN-5802.ce; TRANS-RXNBWI-18.cn): NAD [outside] = NAD [inside]
- ModelSEED rxn24116 (RXN-5802.ce; NAD transport through pores; NAD(+) transport; NAD+ transport; Putative NAD+ transporter): NAD [outside] = NAD [inside]
- ModelSEED rxn30216 (NAD(+) transport (Peroxisomal membrane); NAD transport through pores; NAD(+) transport; NAD+ transport; Putative NAD+ transporter; RXN-5802.ce; TRANS-RXNBWI-18.cm): NAD [inside] = NAD [outside]
- ModelSEED rxn33812 (NAD transport through pores; NAD(+) transport; NAD+ transport; Putative NAD+ transporter; RXN-5802.ce; TR_met990_c_r): NAD [inside] = NAD [outside]
- ModelSEED rxn33813 (NAD+ transport (Mitochondrial/Plastidial membrane); NAD transport through pores; NAD(+) transport; NAD+ transport; Putative NAD+ transporter; RXN-5802.ce; TRANS-RXNBWI-19.cd): NAD [outside] = NAD [inside]
- ModelSEED rxn33817 (NAD transport through pores; NAD(+) transport; NAD+ transport; Putative NAD+ transporter; RXN-5802.ce; TR_met990_c_g): NAD [inside] = NAD [outside]
- ModelSEED rxn33824 (NAD(+) transport (Peroxisomal membrane); NAD transport through pores; NAD(+) transport; NAD+ transport; Putative NAD+ transporter; RXN-5802.ce; TRANS-RXNBWI-18.cx): NAD [inside] = NAD [outside]
- ModelSEED rxn33825 (NAD transport through pores; NAD(+) transport; NAD+ transport; Putative NAD+ transporter; RXN-5802.ce; TR_met990_c_v): NAD [inside] = NAD [outside]
- VMH NADtm: Nicotinamide adenine dinucleotide [cytosol] => Nicotinamide adenine dinucleotide [mitochondrion]
- VMH NADtn: Nicotinamide adenine dinucleotide [nucleus] => Nicotinamide adenine dinucleotide [cytosol]
- VMH NADtru: Nicotinamide adenine dinucleotide [endoplasmic reticulum] => Nicotinamide adenine dinucleotide [cytosol]
- VMH NADtx: Nicotinamide adenine dinucleotide [cytosol] => Nicotinamide adenine dinucleotide [peroxisome]
